Non Linear Programming (NLP) Formulation for Quantitative Modeling of Protein Signal Transduction Pathways.
Non Linear Programming (NLP) Formulation for Quantitative Modeling of Protein Signal Transduction Pathways. Alexander Mitsos, et al. PLoS One. 2012;7(11):e50085. PMC3511450, F5

(A) optimized pathway upon compartmentalization based on the equivalent classes concept (right panel). The proposed compartmentalization scheme groups together nodes that share identical in-silico responses under all experimental conditions, thus decreasing the parameters space. (B) Signaling dataset, consisting of 15 cytokines in combinations of two, and 3 inhibitors (including the no-inhibitor treatment), total of 120 experimental treatments (see ). The red background color corresponds to the measurement prediction mismatch of the solution.To generate model predictions the optimized values of all model parameters were used (i.e., parameter values obtained from the optimization procedure)

Candidate Homo sapiens genes, from OCR of the figure and alias matching: TGFA, EGF, BTC, NRG1, DAG1, MTOR, PDPK1, ITPR1, PRKCG, PRKCD, PRKCI, PRKCQ, PRKCH, PRKCZ, CRKL, DOCK1, CRK, GAB1, BRAF, C2, GRB2, INPP5D, GAB2, INPPL1, JAK1, JAK2, MAP3K11, MAP3K10, MAP3K13, MAP3K12, MAP3K15, MAP3K3, MAP3K4, MAP3K2, MAP3K9, MAP3K6, MAP3K8, RAC1, EGFR, IL1A, IL6, IL1B, TNF, PRKCB, PRKCA, CAMK4, JAK3, CD40, TRAF5, C6, C5, CHUK, IKBKG, IKBKE, IKBKB, MAP2K3, MAP2K6, MAP2K4, MAP2K7, MAP3K7, MAP3K5, MAPK11, MAPKAPK5, MAPKAPK2, MAPKAPK3, RPS6KA4, RPS6KA5, ECSIT, SRC, TRAF6, C7, ERBB2, ERBB3, ERBB4, RAF1, MAP3K1, MAP2K2, TLR5, IL1R1, IL1R2, IL6ST, TIFA, MYD88, TRAF2, TNFRSF1B, RPS6KB1, IRS1, MAP2K1, RPS6KA1, STAT3
